Regulon: HTCS_Rgu-1 regulon
Species: Bacteroides vulgatus ATCC 8482
Database: RegPrecise 3
Biological process: Rhamnogalacturonides utilization
Effector: Rhamogalacturonate oligosaccharides; Galacturonate oligosaccharides
Regulator family: [Other]
Regulator locus tag: BVU_1816
Regulog: HTCS_Rgu-1 - Bacteroidaceae
Regulator type: Transcription factor
Regulation mode: activator
Size: 10 genes in 4 operons
Method: comparative genomics reconstruction; positions are relative to the first gene's start codon

Regulated operons:
- plyC4-ytaP-pemB. Site: TAAAATATACGA-(9)-CAAATATTACAA at -106 (score 8.9). Genes: plyC4 (BVU_1813): Pectate lyase C; ytaP (BVU_1814): Predicted hydrolase; pemB (BVU_1815): Pectinesterase (EC 3.1.1.11).
- rhiN-rgaE. Site: CAAATAATACAC-(9)-TGAAAAGTGCAC at -105 (score 9.4). Genes: rhiN (BVU_1797): Rhamnogalacturonyl hydrolase (EC 3.2.1.172); rgaE (BVU_1798): Rhamnogalacturonan acetylesterase (EC 3.1.1.86).
- susC_Rgu-1-susD_Rgu-1. Site: TAATAAATCCAC-(9)-TAAAAACTACAC at -123 (score 9). Genes: susC_Rgu-1 (BVU_1799): TonB-dependent outer membrane transporter of rhamnogalacturonan oligosaccharides; susD_Rgu-1 (BVU_1800): Outer membrane polysaccharide binding protein for rhamnogalacturonan oligomers.
- pehX1-GH88-xylB. Site: CAAAAAATCCAC-(9)-CAAATAGTGCAC at -237 (score 9.5). Genes: pehX1 (BVU_1985): Polygalacturonase (EC 3.2.1.15 ); GH88 (BVU_1984): Glycosyl hydrolase, family 88; xylB (BVU_1983): xylosidase/arabinosidase.
